D-ornithinium(1+) (Homo sapiens): relations recorded in Recon X
These relations were computed from reaction records, so a cited paper may support only one of the underlying steps.

D-ornithinium(1+) is used to produce 5-amino-2-oxopentanoic acid [PMID 8103425, 9153402]; ammonium [PMID 8103425, 9153402]; hydrogen peroxide [PMID 8103425, 9153402].